Left side:
- acetoacetate (inside): CHEBI:13705; formula C4H5O3, charge -1; SMILES CC(=O)CC(=O)[O-]
Right side:
- acetoacetate (outside): CHEBI:13705; formula C4H5O3, charge -1; SMILES CC(=O)CC(=O)[O-]
Reaction SMILES (left to right): CC(=O)CC(=O)[O-]>>CC(=O)CC(=O)[O-]
Status: approved, transport across a membrane, chemically balanced.

These participants make up RHEA:29751: acetoacetate(in) = acetoacetate(out)
Cross-references: EcoCyc TRANS-RXN0-281; MetaCyc TRANS-RXN0-281
